Compound: 3-Methylcholanthrene
KEGG compound C14470

[Properties]
  Formula: C21H16
  Exact mass: 268.1252
  Mol weight: 268.35

[Cross-references]
  CAS: 56-49-5
  PubChem: 17395470
  NIKKAJI: J2.319A
